Organism: Homo sapiens

Complexes listed under this subunit:
- HT_SC_Cluster391: CIAO2A, CIAO3, NARF, [this subunit] [Compleat]
- MMS19-FAM96B complex: MMS19, [this subunit] [CORUM; PMID 28178521]

Subunit: CIAO2B